Organism: Maridesulfovibrio salexigens (strain ATCC 14822 / DSM 2638 / NCIMB 8403 / VKM B-1763) (Desulfovibrio salexigens)

Sub-pathway: AMP from ADP
Step 1 of 1: Adenylate kinase, gene adk (Desal_1973), UniProt C6BV58, EC 2.7.4.3
  AMP + ATP = 2 ADP [RHEA:12973]
  Location: Cytoplasm
  Function: Catalyzes the reversible transfer of the terminal phosphate group between ATP and AMP. Plays an important role in cellular energy homeostasis and in adenine nucleotide metabolism.
  Evidence for the pathway: by sequence model

Sub-pathway: AMP from adenine
Step 1 of 1: Adenine phosphoribosyltransferase, gene apt (Desal_1602), UniProt C6BSW0, EC 2.4.2.7
  AMP + diphosphate = 5-phospho-alpha-D-ribose 1-diphosphate + adenine [RHEA:16609]
  Location: Cytoplasm
  Evidence for the pathway: by sequence model

Pathway: AMP biosynthesis via salvage pathway (purine metabolism) in Maridesulfovibrio salexigens (strain ATCC 14822 / DSM 2638 / NCIMB 8403 / VKM B-1763) (Desulfovibrio salexigens).
